Drug: Chloroquine (USP/INN)
KEGG drug D02366

## Properties
  Formula: C18H26ClN3
  Exact mass: 319.1815
  Mol weight: 319.87

## Efficacy
  Antimalarial, Amebicide

## Classification
  Anatomical Therapeutic Chemical (ATC) classification > P ANTIPARASITIC PRODUCTS, INSECTICIDES AND REPELLENTS > P01 ANTIPROTOZOALS > P01B ANTIMALARIALS > P01BA Aminoquinolines > P01BA01 Chloroquine
  Antimicrobials > Antiparasitics > Antmalarials > Aminoquinoline

## Comment
  Aminoquinoline derivative
  Same as: C07625
  ATC code: P01BA01
  Chemical structure group: DG01014
  Product (DG01014): D02125<US>

## Cross-references
  CAS: 54-05-7
  PubChem: 7849425
  LigandBox: D02366
  NIKKAJI: J107.997B
